BTN2 (SGD:S000003374)
Organism: Saccharomyces cerevisiae S288C
Type: Gene Ontology causal activity model

Annotated activities:
- BTN2 has SNARE binding [PMID 17101785]
- BTN2 has SNARE binding; input SNC1 [PMID 17101785]
- BTN2 acts in protein folding [PMID 22718905]
- BTN2 acts in intracellular protein transport [PMID 22718905]
- BTN2 acts in retrograde transport, endosome to Golgi [PMID 17101785]
- BTN2 acts in protein localization to nucleus [PMID 22718905]
- BTN2 acts in amino acid transport [PMID 15701790]
- BTN2 acts in regulation of pH [PMID 15701790]
- BTN2 has protein sequestering activity [PMID 31649258]
- BTN2 has protein-folding chaperone binding; input SIS1 [PMID 22718905]
Other statements:
- BTN2 (located in cytosol) [PMID 11053386]
- BTN2 (located in late endosome) [PMID 17101785]
- BTN2 (located in nuclear periphery) [PMID 25817432]
- BTN2 (located in nucleus) [PMID 22718905]
- BTN2 (located in perinuclear region of cytoplasm) [PMID 18833194]